LINC01012 (Homo sapiens): relations recorded in Comparative Toxicogenomics Database

LINC01012 is affected by aflatoxin B1 [PMID 30157460].